Drug: Methacycline (USAN)
KEGG drug D04972
Also called: Metacycline (INN)

Properties
* Formula: C22H22N2O8
* Exact mass: 442.1376
* Mol weight: 442.42

Efficacy
* Antibacterial, Protein biosynthesis inhibitor

Targets
* 30S ribosomal subunit

Pathways of the targets
* Ribosome (ko03010)

Interactions
* Drug interaction

Class
* Antibacterial
* DG01197  Tetracycline antibiotic

Classification
* Anatomical Therapeutic Chemical (ATC) classification > J ANTIINFECTIVES FOR SYSTEMIC USE > J01 ANTIBACTERIALS FOR SYSTEMIC USE > J01A TETRACYCLINES > J01AA Tetracyclines > J01AA05 Metacycline
* Drug groups > Antibacterial > DG01197  Tetracycline antibiotic > DG00514  Metacycline
* Antimicrobials > Antibacterials > Protein biosynthesis inhibitor > Tetracycline

Comment
* Same as: C07654
* ATC code: J01AA05
* Chemical structure group: DG00514

Cross-references
* CAS: 914-00-1
* PubChem: 47206705
* LigandBox: D04972
* NIKKAJI: J7.166H
